Pathway figure: Dual PDF Signaling Pathways Reset Clocks Via TIMELESS and Acutely Excite Target Neurons to Control Circadian Behavior
Paper: Dual PDF Signaling Pathways Reset Clocks Via TIMELESS and Acutely Excite Target Neurons to Control Circadian Behavior. Adam Seluzicki, et al. PLoS Biol. 2014 Mar;12(3):e1001810. PMC3958333, F13

Caption: PDFR acts through Gs and adenylate cyclase (AC) to increase levels of cAMP which may directly activate a cyclic-nucleotide-gated (CNG) channel (green pathway) to acutely depolarize the cell and increase the action potential firing rate. cAMP also activates PKA, promoting TIM stability and progression of the molecular clock (blue pathway). Light activates CRY, which promotes TIM degradation. The molecular clock also controls PKA transcripts, thereby controlling signal transduction to the clock through a feedback mechanism.
